Organism: Homo sapiens

Ligands in cell-cell communication lists:
1. CADM3 (Cell adhesion molecule 3): listed by NicheNet v2

Receptor: LRCH4
Protein name: Leucine-rich repeat and calponin homology domain-containing protein 4